Data on one enzyme class from the literature (BRENDA)
Reaction: S-methyl-5'-thioinosine + phosphate = hypoxanthine + S-methyl-5-thio-alpha-D-ribose 1-phosphate
Natural substrates and products in Pseudomonas aeruginosa: S-methyl-5'-thioinosine + phosphate -> hypoxanthine + S-methyl-5-thio-alpha-D-ribose 1-phosphate (the enzyme is involved in catabolism of 5'-methylthioadenosine in Pseudomonas aeruginosa. S-Methyl-5'-thioadenosine is converted to S-methyl-5'-thioinosine and hypoxanthine but not to adenine) [Guan 2011]
Substrates and products in Pseudomonas aeruginosa: 5'-methylthioinosine + phosphate -> hypoxanthine + 5-methylthio-alpha-D-ribose 1-phosphate [Guan 2011]; adenosine + phosphate -> adenine + alpha-D-ribose 1-phosphate (weak substrate) [Guan 2011]; adenosine + phosphate -> adenine + D-ribose 1-phosphate [Guan 2011]; inosine + phosphate -> hypoxanthine + alpha-D-ribose 1-phosphate (the catalytic efficiency (kcat/Km) for S-methyl-5'-thioinosine is 290 times larger than for inosine) [Guan 2011]; inosine + phosphate -> hypoxanthine + D-ribose 1-phosphate [Guan 2011]; S-methyl-5'-thioadenosine is not a substrate [Guan 2011]; S-methyl-5'-thioinosine + phosphate -> hypoxanthine + S-methyl-5-thio-alpha-D-ribose 1-phosphate (the methylthio group of S-methyl-5'-thioinosine is important for both substrate binding and catalysis) [Guan 2011]
Inhibitors (-) in Pseudomonas aeruginosa: 5'-methylthio-4'-deaza-1'-aza-2'-deoxy-1'-(9-methylene)-immucillin-H [Guan 2011]; 5'-methylthio-immucillin-H [Guan 2011]; 5'-phenylthio-immucillin-H [Guan 2011]; S-methyl-5'-thioadenosine (competitive inhibitor) [Guan 2011]
Ki in Pseudomonas aeruginosa: 0.000000035 mM for 5'-phenylthio-immucillin-H (pH 7.4, 25°C) [Guan 2011]; 0.000000076 mM for 5'-methylthio-immucillin-H (pH 7.4, 25°C) [Guan 2011]; 0.00000034 mM for 5'-methylthio-4'-deaza-1'-aza-2'-deoxy-1'-(9-methylene)-immucillin-H (pH 7.4, 25°C) [Guan 2011]; 0.00000066 mM for 5'-phenylthio-immucillin-H (pH 7.4, 25°C) [Guan 2011]; 0.0000008 mM for 5'-methylthio-4'-deaza-1'-aza-2'-deoxy-1'-(9-methylene)-immucillin-H (pH 7.4, 25°C) [Guan 2011]; 0.00000084 mM for 5'-methylthio-immucillin-H (pH 7.4, 25°C) [Guan 2011]; 0.07 mM for S-methyl-5'-thioadenosine (pH 7.4, 25°C) [Guan 2011]
KM in Pseudomonas aeruginosa: 0.0026 mM for 5'-methylthioinosine (pH 7.4, 25°C) [Guan 2011]; 0.0026 mM for S-methyl-5'-thioinosine (pH 7.4, 25°C) [Guan 2011]; 0.023 mM for adenosine (pH 7.4, 25°C) [Guan 2011]; 0.023 mM for adenine (pH 7.4, 25°C) [Guan 2011]; 0.09 mM for Inosine (pH 7.4, 25°C) [Guan 2011]
kcat in Pseudomonas aeruginosa: 0.0549 s-1 for adenosine (pH 7.4, 25°C) [Guan 2011]; 0.0549 s-1 for adenine (pH 7.4, 25°C) [Guan 2011]; 0.57 s-1 for Inosine (pH 7.4, 25°C) [Guan 2011]; 4.8 s-1 for 5'-methylthioinosine (pH 7.4, 25°C) [Guan 2011]; 4.8 s-1 for S-methyl-5'-thioinosine (pH 7.4, 25°C) [Guan 2011]
kcat/KM in Pseudomonas aeruginosa: 0.24 mM-1 s-1 for adenine (pH 7.4, 25°C) [Guan 2011]; 6.3 mM-1 s-1 for Inosine (pH 7.4, 25°C) [Guan 2011]; 1846 mM-1 s-1 for S-methyl-5'-thioinosine (pH 7.4, 25°C) [Guan 2011]
Subunits in Pseudomonas aeruginosa: homotrimer (crystal structure) [Guan 2011]; trimer (the crystal structure in complex with hypoxanthine, determined to 2.8 A resolution reveals a 3-fold symmetric homotrimer) [Guan 2011]
pH optimum in Pseudomonas aeruginosa: 7.4 (assay at) [Guan 2011]
Temperature optimum in Pseudomonas aeruginosa: 25 °C (assay at) [Guan 2011]
Crystal structure in Pseudomonas aeruginosa: crystallization of recombinant enzyme (9 mg/ml) in 50 mM HEPES, pH 7.4, 30% polyethylene glycol monomethyl ether 2000, 0.1 M potassium thiocyanate in the presence of 5 mM S-methyl-5'-thioinosine and 5 mM sulfate by sitting-drop vapor diffusion. Crystal structure of the enzyme in complex with hypoxanthine is determined to 2.8 A resolution [Guan 2011]; the crystal structure of P. aeruginosa MTIP (PaMTIP) in complex with hypoxanthine is determined to 2.8 A resolution and reveals a three-fold symmetric homotrimer [Guan 2011]
Cloning in Pseudomonas aeruginosa: expressed in Escherichia coli as a His-tagged fusion protein [Guan 2011]

Enzyme: EC 2.4.2.44: S-methyl-5'-thioinosine phosphorylase.
Class: Transferases > Glycosyltransferases > Pentosyltransferases
Synonyms: methylthioinosine phosphorylase, MTI phosphorylase, MTIP, PA3004
MetaCyc pathways: S-methyl-5'-thioadenosine degradation III; adenine and adenosine salvage I; adenine and adenosine salvage III; adenine and adenosine salvage V; adenosine nucleotides degradation II; nucleoside and nucleotide degradation (archaea); purine ribonucleosides degradation
BRENDA pathways: purine metabolism
KEGG pathways: Purine metabolism
Protein in Pseudomonas aeruginosa: PA3004 (Q9HZK1) [Guan 2011]
Names used in Pseudomonas aeruginosa: methylthioinosine phosphorylase [Guan 2011]; MTI phosphorylase [Guan 2011]; MTIP [Guan 2011]; PA3004 [Guan 2011]

References:
[Guan 2011] Guan, R.; Ho, M.C., Almo, S.C.; Schramm, V.L. Methylthioinosine phosphorylase from Pseudomonas aeruginosa. Structure and annotation of a novel enzyme in quorum sensing (2011), Biochemistry, 50, 1247-1254.